Autophagy in pancreatic cancer
Autophagy in pancreatic cancer. Congting Guo, et al. J Mol Cell Biol. 2021 Nov;13(11):786-790. PMC8782586, F1

Tumor-promoting role of autophagy in PDAC. Exogenous and endogenous stresses induce autophagy. KRAS signaling is a negative regulating pathway of PDAC autophagy. Activation of autophagy is downstream of microphthalmia transcription factors (MiTF) in the nucleus. Elevated autophagy facilitates PDAC immune escape by degrading MHC-I, and the process is mediated by autophagy cargo receptor neighbor of breast cancer 1 gene (NBR1). Factors promoting autophagy (orange); factors inhibiting autophagy (blue).

Possible Homo sapiens genes, matched automatically to the figure's text: MITF, NBR1, MTOR, RPTOR, CD8A, CD8B
